hsa-miR-660-3p
Homo sapiens, DIANA-TarBase

Experimentally supported targets (13):
AP000679.2, AZIN1, CERT1, DCAF8, GATM, GFOD1, IRF2BP2, LMNTD2, PFKM, PRC1, SNX14, ZCCHC2, ZNF652
